# Levofloxacin
KEGG compound C07660
Also called: Ofloxacin S-(-)-form

[Properties]
Formula: C18H20FN3O4
Exact mass: 361.1438
Mol weight: 361.37

[Pathways]
Bile secretion (map04976)

[Comment]
Same as: D08120

[Cross-references]
CAS: 100986-85-4
PubChem: 9862
PDB-CCD: LFX[PDBj]
NIKKAJI: J142.436J
